Candidate Homo sapiens genes, from OCR of the figure and alias matching: FADD, BID, BAX, APAF1, BIK, XIAP

Caption: a In the extrinsic pathways, death receptor ligands bind to members of the death receptor family to function, for instance, TNF, FAS, and TRAIL receptors. Numerous diverse stressors, such as DNA damage, the removal of growth factors, and mitotic arrest, activate the intrinsic apoptotic pathway, which in turn activates BH3-only members. By activating the effector proapoptotic Bcl-2 proteins Bax and Bak and inhibiting antiapoptotic Bcl-2 proteins, BH3-only proteins cause MOMP. In particular, cyt c is activated by releasing proteins from the mitochondrial intermembrane gap. The heptameric structure known as the apoptosome is created when cyt c interacts with APAF1. As a result, caspase-9 is recruited and activated, which cleaves and activates caspase-3 and -7. The caspase inhibitor XIAP is blocked by proteins such as SMAC, which are released due to MOMP, promoting apoptosis. The extrinsic and intrinsic apoptotic pathways are linked via caspase-8 cleavage and activation of the BH3-only protein Bid. b In normal cases, Bax localizes to the cytoplasm and Bak to the mitochondria. By interacting with BH3-only proteins, Bax and Bak can be directly activated during apoptosis, which leads to their stabilization on the OMM. Their dimer further oligomerizes into a higher-order multimer, contributing to the release of cyt c and other IMS proteins. Over time, Bax and Bak accumulate with macropore formation, which allows the IMM to protrude through the OMM, after which the IMM herniates and ruptures, eventually releasing mtDNA. TNF Tumor Necrosis Factor, FADD Fas-Associated Protein with DD, DISC Death-Inducing Signaling Complex, TRAIL Tumor necrosis factor-Related Apoptosis-Inducing Ligand, SMAC Second Mitochondria-derived Activator of Caspases, tBid truncated Bid, Apaf1 Apoptotic protease-activating Factor 1, XIAP X-linked Inhibitor of Apoptosis Protein, PUMA p53 Upregulated Modulator of Apoptosis, UV Ultraviolet.
Paper: Mitochondria-associated programmed cell death as a therapeutic target for age-related disease. Thanh T. Nguyen, et al. Exp Mol Med. 2023 Aug;55(8):1595-1619. PMC10474116, F4
Pathway figure: Apoptotic signaling pathways
